Relations between molecules in a Homo sapiens pathway from INOH.
The pairs below are inferred automatically from reactions and complexes. Any citations are for those, not for the pair itself. Where INOH names a whole class, such as kinases, every member is listed, tested or not.

- MAP2K2 changes the state of MAPK13 [PMID 11460167, 12217523, 12620219, 14665666].
- MAP2K3 changes the state of MAPK13 [PMID 9790884, 10066767, 10201954, 11460167, 12217523, 12620219 and 23 more]; MAPK14 [PMID 7535770, 7592586, 7693711, 7839144, 7914033, 7997261 and 397 more].
- MAP2K4 changes the state of MAPK13 [PMID 11460167, 12217523, 12620219, 14665666]; MAPK14 [PMID 7592586, 7693711, 7839144, 7914033, 7997261, 8622669 and 374 more].
- MAP2K6 changes the state of MAPK14 [PMID 7535770, 7592586, 7693711, 7839144, 7914033, 7997261 and 403 more].
- MAP2K1 controls phosphorylation of MAPK11, MAPK12, MAPK13 [PMID 11460167, 12217523, 12620219, 14665666]; MAPK14 [PMID 7592586, 7693711, 7839144, 7914033, 7997261, 8622669 and 21 more].
- Each of MAP2K2, MAP2K5, MAP2K7 controls phosphorylation of MAPK11, MAPK12, MAPK13, MAPK14 [PMID 11460167, 12217523, 12620219, 14665666].
- MAP2K3 controls phosphorylation of MAPK11 [PMID 7535770, 7592586, 8622669, 8636072, 8798750, 9169478 and 28 more]; MAPK12 [PMID 9790884, 11238375, 11460167, 12217523, 12620219, 14665666 and 3 more]; MAPK13 [PMID 9790884, 10066767, 10201954, 11460167, 12217523, 12620219 and 23 more]; MAPK14 [PMID 7535770, 7592586, 7693711, 7839144, 7914033, 7997261 and 397 more].
- MAP2K4 controls phosphorylation of MAPK11, MAPK12, MAPK13 [PMID 11460167, 12217523, 12620219, 14665666]; MAPK14 [PMID 7592586, 7693711, 7839144, 7914033, 7997261, 8622669 and 374 more].
- MAP2K6 controls phosphorylation of MAPK11 [PMID 7535770, 7592586, 7693711, 8622669, 8633070, 8636072 and 35 more]; MAPK12 [PMID 7693711, 8633070, 8663524, 9430721, 9790884, 10066767 and 39 more]; MAPK13 [PMID 7693711, 8633070, 8663524, 9430721, 10066767, 10201954 and 28 more]; MAPK14 [PMID 7535770, 7592586, 7693711, 7839144, 7914033, 7997261 and 403 more].
- MAPK11 controls phosphorylation of ATF2 [PMID 7535770, 7737129, 7737130, 7824938, 7839144, 10085140 and 80 more].
- MAPK12 controls phosphorylation of ATF2 [PMID 7535770, 7737129, 7737130, 7824938, 9317150, 9670022 and 70 more].
- MAPK13 controls phosphorylation of ATF2 [PMID 11274345, 12700180, 14665666, 16644098].
- MAPK14 controls phosphorylation of ATF2 [PMID 7535770, 7737129, 7737130, 7824938, 7839144, 9763608 and 84 more].

Genes (12): ATF2, MAP2K1, MAP2K2, MAP2K3, MAP2K4, MAP2K5, MAP2K6, MAP2K7, MAPK11, MAPK12, MAPK13, MAPK14

Pathway: p38 cascade ( Toll-like receptor signaling pathway (through ECSIT, MEKK1, MKKs, p38 cascade) )